# Eno, Enolase (Drosophila melanogaster)

Lipid-related gene in the LIPID MAPS Proteome Database (LMP008924). Gene ID 33351. UniProt P15007.

Synonyms: anon-WO0153538.76; BEST:LD15491; CG17654; CT32526; Dmel\CG17654; eno; Eno2; ENOA; T18
Map Location: 22B1-22B1